Pathway figure: Network mappings were Kyoto Encyclopedia of Genes and Genomes (KEGG) pathway of HOXA3 co-expression genes in NSCLC
Paper: Downregulation of HOXA3 in lung adenocarcinoma and its relevant molecular mechanism analysed by RT-qPCR, TCGA and in silico analysis. Bin-Liang Gan, et al. Int J Oncol. 2018 Oct;53(4):1557-1579. PMC6086630, F7
Candidate Homo sapiens genes, from OCR of the figure and alias matching: CDKN2B, INHBA, TGFB2, TGFB3, NKX3-1, DCN, PRKD2, MITF, MECOM, EGFR, JAG1, AKT3, FLNC, ARAP3, PPARGC1A, HDAC4, PDGFD, SERPINE1, MYLK, GLI3

Caption: (A) Network mappings were Kyoto Encyclopedia of Genes and Genomes (KEGG) pathway of HOXA3 co-expression genes in NSCLC. (B) The significant signalling pathways (P<0.05) enriched in HOXA3 co-expression genes in NSCLC constructed by ClueGO plugin. The color of the circles represents the degree of enrichment of the pathway (P-value). HOXA3, homeobox A3; NSCLC, non-small cell lung cancer.
